PSMG1: pathway-derived functional interactions
Reactome functional interaction network. Organism: Homo sapiens.

- PSMG1 is functionally linked, without direction, to [same complex, shared input] POMP, PSMA1, PSMA2, PSMA3, PSMA4, PSMA5, PSMA6, PSMA7, PSMB1, PSMB10, PSMB11, PSMB2, PSMB3, PSMB4, PSMB5, PSMB6, PSMB7, PSMB8, PSMB9, PSMG2, PSMG3, PSMG4.